l-isoleucine
biosynthetic pathway in E
Strategies to Enhance l-Isoleucine
Synthesis by Modifying the Threonine Metabolism Pathway in Escherichia coli. HaoJie Zhang, et al. ACS Omega. 2024 Mar 05;9(9). PMC10918650, F1

l-isoleucine biosynthetic pathway in E. coli and strain modification idea/background

Possible Homo sapiens genes, matched automatically to the figure's text: THRA, THRB, TDH
